Vitamin B6 metabolism in Pseudomonas aeruginosa UCBPP-PA14
Subsystem of Pseudomonas aeruginosa PA14 (BioModels MODEL2205090001), a genome-scale metabolic model of Pseudomonas aeruginosa UCBPP-PA14. It holds 10 reactions and 6 genes.
The model assigns no subsystems; reactions are grouped by the KEGG pathway of their KEGG reaction, so a group may be only a fragment of its pathway.

reaction | equation | compartment | EC | gene rule | PMID
E4PD: Erythrose 4-phosphate dehydrogenase | D-Erythrose 4-phosphate + H2O + Nicotinamide adenine dinucleotide <=> 4-Phospho-D-erythronate + 2 H+ + Nicotinamide adenine dinucleotide - reduced | cytosol | 1.2.1.72 | PA14_07170 | -
PERD: Erythronate 4-phosphate (4per) dehydrogenase | 4-Phospho-D-erythronate + Nicotinamide adenine dinucleotide <=> H+ + Nicotinamide adenine dinucleotide - reduced + 2-Oxo-3-hydroxy-4-phosphobutanoate | cytosol | 1.1.1.290 | PA14_46470 | -
OHPBAT: O-Phospho-4-hydroxy-L-threonine:2-oxoglutarate aminotransferase | L-Glutamate + 2-Oxo-3-hydroxy-4-phosphobutanoate <=> 2-Oxoglutarate + O-Phospho-4-hydroxy-L-threonine | cytosol | 2.6.1.52 | PA14_23270 | -
4HTHRS: 4-Hydroxy-L-threonine synthase | H2O + O-Phospho-4-hydroxy-L-threonine => 4-Hydroxy-L-threonine + Phosphate | cytosol | 4.2.3.1, 4.2.3.- | PA14_16090 | -
PDX5POi: Pyridoxine 5'-phosphate oxidase | O2 + Pyridoxine 5'-phosphate => Hydrogen peroxide + Pyridoxal 5'-phosphate | cytosol | 1.4.3.5 | PA14_50800 | -
PYDXPP: Pyridoxal 5-phosphate phosphatase | H2O + Pyridoxal 5'-phosphate => Phosphate + Pyridoxal | cytosol | 3.1.3.74, 2.7.1.35 | PA14_72780 | -
PYDXK: Pyridoxal kinase | ATP + Pyridoxal => ADP + H+ + Pyridoxal 5'-phosphate | cytosol | 2.7.1.35 | PA14_72780 | -
PDXPP: Pyridoxine 5-phosphate phosphatase | H2O + Pyridoxine 5'-phosphate => Phosphate + Pyridoxine | cytosol | 3.1.3.74, 2.7.1.35 | PA14_72780 | -
PYDXNO: Pyridoxine oxidase | O2 + Pyridoxine => Hydrogen peroxide + Pyridoxal | cytosol | 1.4.3.5, 1.1.3.12 | PA14_50800 | -
PYAM5PO: Pyridoxamine 5'-phosphate oxidase | H2O + O2 + Pyridoxamine 5'-phosphate => Hydrogen peroxide + Ammonium + Pyridoxal 5'-phosphate | cytosol | 1.4.3.5 | PA14_50800 | -